An enzyme

## Reaction
* (2E,6E)-farnesyl diphosphate + H2O = (2E,6E)-farnesol + diphosphate

## Reactions in KEGG
* trans,trans-Farnesyl diphosphate + H2O <=> (2E,6E)-Farnesol + Diphosphate (R08697)

## Substrates
* (2E,6E)-farnesyl diphosphate; H2O

## Products
* (2E,6E)-farnesol; diphosphate

## Pathways
* Terpenoid backbone biosynthesis (map00900)
* Sesquiterpenoid and triterpenoid biosynthesis (map00909)

This enzyme is farnesyl diphosphatase.
EC 3.1.7.6
Class: Hydrolases > Acting on ester bonds > Diphosphoric-monoester hydrolases
Systematic name: (2E,6E)-farnesyl-diphosphate diphosphohydrolase
Also called: FPP phosphatase

## Comment
* The enzyme is involved in the biosynthesis of acyclic sesquiterpenoids [1].

## Orthologs
* acyclic sesquiterpene synthase (K15793)

## History
* EC 3.1.7.6 created 2010

## References
* Song L. A soluble form of phosphatase in Saccharomyces cerevisiae capable of converting farnesyl diphosphate into E,E-farnesol. Appl Biochem Biotechnol 128:149-58 (2006) PMID:16484724
* Tsai SC and Gaylor JL. Testicular sterols. V. Preparation and partial purification of a microsomal prenol pyrophosphate pyrophosphohydrolase. J Biol Chem 241:4043-50 (1966) PMID:4288361
